A human gene variant entry

Variations
mutations; OmimVar: 610844

Networks
Lysosome biogenesis (nt06550)

Diseases
Amyotrophic lateral sclerosis (ALS) (H00058)
Charcot-Marie-Tooth disease (H00264)
Hereditary spastic paraplegia (H00266)

This variant is SPG11 mutation.
KEGG variant 80208v1, Homo sapiens
Type: Loss of function
Gene: SPG11  spatacsin isoform 1

References
Stevanin G et al. Mutations in SPG11, encoding spatacsin, are a major cause of spastic paraplegia with thin corpus callosum. Nat Genet 39:366-72 (2007) doi:10.1038/ng1980
Orlacchio A et al. SPATACSIN mutations cause autosomal recessive juvenile amyotrophic lateral sclerosis. Brain 133:591-8 (2010) doi:10.1093/brain/awp325
